Pathway: biotin biosynthesis
Organism: Haloferax mediterranei (strain ATCC 33500 / DSM 1411 / JCM 8866 / NBRC 14739 / NCIMB 2177 / R-4) (Halobacterium mediterranei)

Class: Cofactor biosynthesis

Member: (S)-8-amino-7-oxononanoate synthase BioU, gene bioU (HFX_5078), UniProt I3R9K3, EC 2.6.1.121
  (8S)-8-amino-7-oxononanoate + L-lysyl-[protein] + CO2 => (7R,8S)-8-amino-7-(carboxyamino)nonanoate + (S)-2-amino-6-oxohexanoyl-[protein] + 2 H(+) [RHEA:63660] PMID:32042199
  (8S)-8-amino-7-oxononanoate + L-lysyl-[protein] + NADPH + H(+) => N(6)-[(2S,3R)-2-amino-8-carboxyoctan-3-yl]-L-lysyl-[protein] + NADP(+) + H2O [RHEA:63664] PMID:32042199
  N(6)-[(2S,3R)-2-amino-8-carboxyoctan-3-yl]-L-lysyl-[protein] + CO2 + NADP(+) + H2O => (7R,8S)-8-amino-7-(carboxyamino)nonanoate + (S)-2-amino-6-oxohexanoyl-[protein] + NADPH + 3 H(+) [RHEA:63668] PMID:32042199
  (8S)-8-amino-7-oxononanoate + L-lysyl-[protein] + NADH + H(+) => N(6)-[(2S,3R)-2-amino-8-carboxyoctan-3-yl]-L-lysyl-[protein] + NAD(+) + H2O [RHEA:63672] PMID:32042199
  N(6)-[(2S,3R)-2-amino-8-carboxyoctan-3-yl]-L-lysyl-[protein] + CO2 + NAD(+) + H2O => (7R,8S)-8-amino-7-(carboxyamino)nonanoate + (S)-2-amino-6-oxohexanoyl-[protein] + NADH + 3 H(+) [RHEA:63676] PMID:32042199
  Function: A 'suicide' enzyme that participates in biotin synthesis. Catalyzes the formation of (S)-8-amino-7-oxononanoate (DAN-carbamic acid) from (7R,8S)-8-amino-7-(carboxyamino)nonanoate (DAN), a function equivalent to the cannonical BioA reaction and the first half-reaction of BioD. The cellular requirement for biotin is thought be low enough that this single turnover enzyme supplies a sufficient amount of the cofactor. Overall it catalyzes three reactions: formation of a covalent linkage with 8-amino-7-oxononanoate to yield a BioU-DAN conjugate at the epsilon-amino group of Lys124 of BioU using NAD(P)H, carboxylation of the conjugate to form BioU-DAN-carbamic acid, and release of DAN-carbamic acid using NAD(P)+ (By similarity). Complements a bioA deletion in E.coli (PubMed:32042199).
  Evidence for the pathway: experimental (PMID:32042199)

Sub-pathway: biotin from 7,8-diaminononanoate
Step 1 of 2: ATP-dependent dethiobiotin synthetase BioD, gene bioD (HFX_5076), UniProt I3R9K1, EC 6.3.3.3
  (7R,8S)-7,8-diammoniononanoate + CO2 + ATP = (4R,5S)-dethiobiotin + ADP + phosphate + 3 H(+) [RHEA:15805]
  (7R,8S)-8-amino-7-(carboxyamino)nonanoate + ATP = (4R,5S)-dethiobiotin + ADP + phosphate + H(+) [RHEA:63684]
  Cofactors: Mg(2+)
  Location: Cytoplasm
  Function: Catalyzes a mechanistically unusual reaction, the ATP-dependent insertion of CO2 between the N7 and N8 nitrogen atoms of 7,8-diaminopelargonic acid (DAPA, also called 7,8-diammoniononanoate) to form a ureido ring (By similarity). This archaea does not encode bioA (which catalyzes the formation of the precursor for this reaction in the cannonical pathway), instead it encodes bioU, which replaces bioA and also performs the first half of the cannonical BioD reaction. Thus in this archaea BioD has a different substrate (By similarity).
  Evidence for the pathway: by sequence model
